Organism: Vibrio vulnificus CMCP6
Source: RegPrecise 3
Regulator type: Transcription factor
Regulation mode: activator (repressor)
Size: 13 genes in 8 operons
Method: comparative genomics reconstruction; positions are relative to the first gene's start codon

Regulated operons:
Operon COG0733
  Site: GTGTAAAAAATTTTGTACAT at -82 (score 5.3)
  COG0733 (VV1_2869): Predicted 4-Hydroxyphenylpyruvate transporter, SNF family
Operon COG1284
  Site: CTGTAAAACAACAATTACAT at -112 (score 4.7)
  COG1284 (VV1_0287): Conserved hypothetical protein
Operon aroF-tyrA
  Sites: GTGTAATTTATTTTTTACAC at -137 (score 5.6); GTGTAAAAAATAATATACAG at -30 (score 5.9)
  aroF (VV1_0495): 2-keto-3-deoxy-D-arabino-heptulosonate-7-phosphate synthase (EC 2.5.1.54)
  tyrA (VV1_0494): Chorismate mutase I (EC 5.4.99.5) / Cyclohexadienyl dehydrogenase (EC 1.3.1.12)(EC 1.3.1.43)
Operon tyrP
  Sites: GTGTATTATTAAGTTTACAC at -169 (score 4.9); CCGTAAATATAAGAATACAC at -21 (score 4.8)
  tyrP (VV1_2293): tyrosine-specific transport protein
Operon phhA-phhB
  Site: TTGTAAAGAAAATGTTACAC at -111 (score 5.9)
  phhA (VV20455): Phenylalanine-4-hydroxylase (EC 1.14.16.1)
  phhB (VV20454): Pterin-4-alpha-carbinolamine dehydratase (EC 4.2.1.96)
Operon aroG
  Site: GTGTAATTATTTTTTTACAT at -184 (score 5.4)
  aroG (VV20558): 2-keto-3-deoxy-D-arabino-heptulosonate-7-phosphate synthase I alpha (EC 2.5.1.54)
Operon acsA
  Site: GTGTAACATTTTCTTTACAA at -135 (score 4.7)
  acsA (VV2_0456): Acetoacetyl-CoA synthetase (EC 6.2.1.16)
Operon hpd-hmgA-hmgC-hmgB
  Sites: GGTTAACATAAAATTTACAT at -252 (score 4.6); GTGTAACAAATGCTTTACAT at -137 (score 4.7)
  hpd (VV1_2768): 4-hydroxyphenylpyruvate dioxygenase (EC 1.13.11.27)
  hmgA (VV1_2767): Homogentisate 1,2-dioxygenase (EC 1.13.11.5)
  hmgC (VV1_2766): Fumarylacetoacetase (EC 3.7.1.2)
  hmgB (VV1_2765): Maleylacetoacetate isomerase (EC 5.2.1.2)

Regulon: TyrR regulon
Biological process: Aromatic amino acid metabolism
Effector: Tyrosine; Phenylalanine
Regulator family: TyrR
Regulator locus tag: VV1_2270
Regulog: TyrR - Vibrionales
